L-homocysteine biosynthesis in Brucella abortus biovar 1 (strain 9-941)

Class: Amino-acid biosynthesis

Sub-pathway: L-homocysteine from S-adenosyl-L-homocysteine
Step 1 of 1: Adenosylhomocysteinase, gene ahcY (BruAb1_2072), UniProt Q57AG3, EC 3.13.2.1
  S-adenosyl-L-homocysteine + H2O = L-homocysteine + adenosine [RHEA:21708]
  Cofactors: NAD(+)
  Location: Cytoplasm
  Function: May play a key role in the regulation of the intracellular concentration of adenosylhomocysteine.
  Evidence for the pathway: by sequence model
